RBP4 (Homo sapiens): relations recorded in Comparative Toxicogenomics Database
This database curates links between chemicals and genes. Its gene-to-gene pairs are inferred by rule, often only because both genes are linked to the same chemical, so the cited papers may not show a direct effect.

RBP4 changes the state of ADIPOQ [PMID 24802182, 31228551]; AGER [PMID 19833897, 31228551]; ALB [PMID 16313995, 31228551]; APOB [PMID 19489629, 31228551]; APOE [PMID 24802182, 31228551]; AZGP1 [PMID 24802182, 31228551]; BID [PMID 12388107, 19587355, 31228551]; C1R [PMID 24802182, 31228551]; C1S [PMID 24802182, 31228551]; CALU [PMID 24802182, 31228551]; CASP1 [PMID 27783111, 31228551, 35607288, 35961541]; CASP3 [PMID 17309078, 18004065, 22524206, 23453443, 24349266, 24451382 and 8 more]; CASP9 [PMID 30431688, 31228551]; CCL2 [PMID 16600694, 17665966, 19158351, 22036992, 23329836, 31228551 and 1 more]; CEACAM1 [PMID 19924377, 31228551]; CEBPA [PMID 24376792, 31228551]; CEBPB [PMID 24376792, 31228551]; CEBPD [PMID 24376792, 31228551]; CFL1 [PMID 24802182, 31228551]; CHD2 [PMID 29042441, 31228551]; COL1A1 [PMID 24802182, 31228551]; COL1A2 [PMID 24802182, 31228551]; COL3A1 [PMID 24802182, 31228551]; COL4A2 [PMID 24802182, 31228551]; COL5A1 [PMID 24802182, 31228551].
RBP4 changes the state of COL6A1 [PMID 24802182, 31228551]; COL6A2 [PMID 24802182, 31228551]; CTSL [PMID 24802182, 31228551]; CXCL5 [PMID 31228551, 32613381]; CXCL8 [PMID 17665966, 21682256, 31228551, 35264022]; DAXX [PMID 14505347, 31228551]; EDN1 [PMID 24376792, 31228551]; ENO1 [PMID 24802182, 31228551]; ENO2 [PMID 24802182, 31228551]; EP300 [PMID 25192544, 31228551]; ERBB2 [PMID 18655187, 31228551]; FN1 [PMID 16320596, 21829520, 24802182, 31228551]; GCG [PMID 838844, 31228551]; GH1 [PMID 838844, 31228551]; GHRL [PMID 28834253, 31228551]; GPT [PMID 31228551, 37586544]; GSDMD [PMID 31228551, 35607288]; GSK3B [PMID 31228551]; GSN [PMID 24802182, 31228551]; HBB [PMID 25679220, 28911973, 31228551]; HIBCH [PMID 24802182, 31228551]; HIF1A [PMID 25192544, 31228551]; HMGB1 [PMID 19833897, 31228551]; HNF4A [PMID 17992261, 31228551]; HP [PMID 24802182, 31228551].
RBP4 changes the state of HSP90AA1 [PMID 18655187, 31228551]; HSP90B1 [PMID 24802182, 31228551]; HSPB1 [PMID 24802182, 31228551]; ICAM1 [PMID 15304054, 31228551]; IL18 [PMID 31228551, 34212273, 35607288]; IL1B [PMID 19861503, 26341651, 30031708, 30802477, 31228551, 31838053 and 4 more]; IL6 [PMID 14766238, 15304054, 15528032, 17665966, 21682256, 22036992 and 9 more]; INS [PMID 838844, 9032110, 10430617, 10967106, 15153144, 15531508 and 23 more]; IRS1 [PMID 10430617, 31228551]; JUN [PMID 19833897, 28478229, 31228551]; KCNMA1 [PMID 21413024, 31228551]; KCNMB1 [PMID 21413024, 31228551]; MAFA [PMID 31228551]; MAP3K5 [PMID 14505347, 31228551]; MMP1 [PMID 31228551]; MMP2 [PMID 26179980, 31228551]; MMP9 [PMID 28478229, 31228551]; MTOR [PMID 31228551]; NAMPT [PMID 23536823, 31228551]; NCOR1 [PMID 31228551, 33930463]; NR2F1 [PMID 17992261, 31228551]; PAIP2 [PMID 12820898, 31228551]; PARP1 [PMID 17309078, 28478229, 31228551]; PEBP1 [PMID 24802182, 31228551]; PIK3R1 [PMID 10430617, 31228551].
RBP4 changes the state of PKM [PMID 23086999, 31228551]; PPARGC1A [PMID 31228551, 35445903]; PSMB5 [PMID 24802182, 31228551]; PTGDS [PMID 24802182, 31228551]; PTK2 [PMID 17065336, 17309078, 18973755, 19767878, 19892008, 20224876 and 9 more]; RELA [PMID 19833897, 28478229, 31228551, 33930463]; S100A12 [PMID 19833897, 31228551]; S100A8 [PMID 19833897, 31228551]; S100A9 [PMID 24802182, 31228551]; SELE [PMID 15304054, 31228551]; SERPINE1 [PMID 16320596, 31228551]; SERPINF1 [PMID 24802182, 31228551]; SHBG [PMID 17992261, 31228551]; SIRT1 [PMID 24451382, 31228551]; SLC2A5 [PMID 12820898, 31228551]; SOD1 [PMID 12626432, 31228551]; SOD2 [PMID 17309078, 24802182, 31228551]; SRI [PMID 31228551, 33930463]; TAGLN [PMID 24802182, 31228551]; TAS1R1 [PMID 31228551, 33992720]; TAS1R2 [PMID 31228551, 33992720]; TAS1R3 [PMID 31228551, 33992720]; TCF19 [PMID 29042441, 31228551]; TGFB1 [PMID 17199790, 31228551]; TIMP1 [PMID 24802182, 31228551].
RBP4 changes the state of TNF [PMID 11726202, 26341651, 30031708, 30802477, 31228551, 31838053 and 4 more]; TNFRSF11B [PMID 19924377, 31228551]; TXN [PMID 24802182, 31228551]; UCHL3 [PMID 24802182, 31228551]; VCAM1 [PMID 15304054, 31228551]; VEGFA [PMID 12147617, 31228551]; VIM [PMID 24802182, 31228551]; XBP1 [PMID 31022492, 31228551]; XRCC5 [PMID 22926048, 31228551]; XRCC6 [PMID 22926048, 31228551]; YY1 [PMID 31228551, 35445903].
RBP4 controls production of Glucose [PMID 31228551]; glycogen [PMID 31228551].
RBP4 has its expression controlled by INS [PMID 28628672].
RBP4 has its state changed by ALDH1A1 [PMID 16461020, 27793605]; ALDH1A2 [PMID 10862743, 12547725, 16166285, 16368932, 16461020, 16818722 and 4 more]; ALDH1A3 [PMID 16207763, 16461020, 16836633, 17473173, 17526768, 18831967 and 1 more]; CYP26A1 [PMID 16461020, 18059332]; CYP26B1 [PMID 16461020, 29379198]; HCAR2 [PMID 16386710, 16461020]; HCAR3 [PMID 16386710, 16461020]; HMOX1 [PMID 16461020, 21660147]; LRAT [PMID 16461020, 16762690, 18316031, 21591606]; PPARG [PMID 16461020]; PTGDS [PMID 16386710, 16461020]; PTGS1 [PMID 16386710, 16461020]; RBP1 [PMID 16150442, 16461020, 16762690, 18316031, 21591606]; RDH10 [PMID 16461020, 16982809]; RDH12 [PMID 16269441, 16461020, 16762690, 18316031, 21591606]; RPE65 [PMID 16150724, 16461020, 16762690, 18316031, 21591606]; SDR16C5 [PMID 16461020, 27793605]; STRA6 [PMID 16461020, 16762690, 18316031, 21591606].
RBP4 is affected by 17beta-estradiol [PMID 14699072, 17404688, 17456573, 18191855]; 3-isobutyl-1-methyl-7H-xanthine [PMID 28628672]; 4,4'-sulfonyldiphenol [PMID 34186270]; 4-hydroxyphenyl retinamide [PMID 21591606]; 5-aza-2'-deoxycytidine [PMID 16367923]; O-methyleugenol [PMID 32234424]; Resveratrol [PMID 23557933]; Tetrachlorobisphenol A [PMID 31326446]; aflatoxin B1 [PMID 20106945, 27153756]; all-trans-retinoic acid; all-trans-retinol [PMID 21591606, 22542753]; benzo[a]pyrene [PMID 21839799, 27901495, 32234424]; beta-carotene [PMID 22542753]; bis(2-ethylhexyl) phthalate [PMID 31228551]; bisphenol A [PMID 21786754, 30903817]; bleomycin A5 [PMID 21040473]; cadmium atom [PMID 36602393]; cadmium dichloride [PMID 21457566]; cisplatin [PMID 27392435]; copper(II) sulfate [PMID 19549813]; cyclosporin A [PMID 20106945, 25562108]; dexamethasone [PMID 19853017, 25047013, 28628672]; fonofos [PMID 22847954]; genistein [PMID 20884965]; indometacin [PMID 28628672].
RBP4 is affected by methylmercury chloride [PMID 23179753]; mono(2-ethylhexyl) phthalate [PMID 31228551]; paracetamol [PMID 29067470]; parathion [PMID 22847954]; progesterone [PMID 17404688, 23018184]; quercetin [PMID 21632981]; silicon dioxide [PMID 25895662]; sodium arsenite [PMID 29301061, 29361514, 37682722]; terbufos [PMID 22847954]; valproic acid [PMID 15901671, 17963808, 23179753, 25979313, 27188386, 28001369 and 1 more].
RBP4 is in a complex with TTR [PMID 8639713].